Organism: Homo sapiens
Source: HGNC, mainclass

Members (82):
1. AURKAIP1, CHCHD1, DAP3, GADD45GIP1, MRPL1, MRPL10, MRPL11, MRPL12, MRPL13, MRPL14, MRPL15, MRPL16, MRPL17, MRPL18, MRPL19, MRPL2, MRPL20, MRPL21, MRPL22, MRPL23, MRPL24, MRPL27, MRPL28, MRPL3, MRPL30, MRPL32, MRPL33, MRPL34, MRPL35, MRPL36, MRPL37, MRPL38, MRPL39, MRPL4, MRPL40, MRPL41, MRPL42, MRPL43, MRPL44, MRPL45, MRPL46, MRPL47, MRPL48, MRPL49, MRPL50, MRPL51, MRPL52, MRPL53, MRPL54, MRPL55
2. MRPL57, MRPL58, MRPL9, MRPS10, MRPS11, MRPS12, MRPS14, MRPS15, MRPS16, MRPS17, MRPS18A, MRPS18B, MRPS18C, MRPS2, MRPS21, MRPS22, MRPS23, MRPS24, MRPS25, MRPS26, MRPS27, MRPS28, MRPS30, MRPS31, MRPS33, MRPS34, MRPS35, MRPS5, MRPS6, MRPS7, MRPS9, PTCD3

Category: Mitochondrial ribosomal proteins